Esketamine hydrochloride (JAN/USAN)
KEGG drug D10627
Also called: Spravato (TN)

## Properties
* Formula: C13H16ClNO. HCl
* Exact mass: 273.0687
* Mol weight: 274.18

## Efficacy
* Antidepressant, NMDA receptor antagonist

## Pathways of the targets
* Neuroactive ligand-receptor interaction (hsa04080)
* Glutamatergic synapse (hsa04724)

## Metabolism
* Enzyme: CYP2B6, CYP3A4; CYP2C9, CYP2C19, UGT

## Class
* Neuropsychiatric agent
* DG01498  NMDA receptor antagonist
* Metabolizing enzyme substrate
* DG02919  CYP2B6 substrate
* DG01642  CYP2C9 substrate
* DG01639  CYP2C19 substrate
* DG01633  CYP3A/CYP3A4 substrate
* DG02913  CYP3A4 substrate
* DG02924  UGT substrate

## Classification
* Anatomical Therapeutic Chemical (ATC) classification > N NERVOUS SYSTEM > N01 ANESTHETICS > N01A ANESTHETICS, GENERAL > N01AX Other general anesthetics > N01AX14 Esketamine
* Anatomical Therapeutic Chemical (ATC) classification > N NERVOUS SYSTEM > N06 PSYCHOANALEPTICS > N06A ANTIDEPRESSANTS > N06AX Other antidepressants > N06AX27 Esketamine
* USP drug classification > Antidepressants > Antidepressants, Other > Esketamine
* Drug groups > Neuropsychiatric agent > DG01498  NMDA receptor antagonist > DG01829  Esketamine
* Drug groups > Metabolizing enzyme substrate > DG02919  CYP2B6 substrate > DG01829  Esketamine
* Drug groups > Metabolizing enzyme substrate > DG01642  CYP2C9 substrate > DG01829  Esketamine
* Drug groups > Metabolizing enzyme substrate > DG01639  CYP2C19 substrate > DG01829  Esketamine
* Drug groups > Metabolizing enzyme substrate > DG01633  CYP3A/CYP3A4 substrate > DG02913  CYP3A4 substrate > DG01829  Esketamine
* Drug groups > Metabolizing enzyme substrate > DG02924  UGT substrate > DG01829  Esketamine
* Target-based classification of drugs > Ion channels > Ligand-gated ion channels > Glutamate (ionotropic), NMDA > GRIN (NMDAR)
* New drug approvals in Europe [br08329.html] > European public assessment reports (EPAR) authorised medicine
* Drug metabolizing enzymes and transporters [br08309.html] > Drug metabolizing enzymes

## Comment
* Treatment of depression
* ATC code: N01AX14 N06AX27
* Chemical structure group: DG01829
* Product (DG01829): D10627<US>

## Cross-references
* CAS: 33643-47-9
* PubChem: 254741588
